Organism: Homo sapiens

Regulation collected from pathway and interaction resources:
1. CD209 (CD209 antigen) acts on [this gene product] [CellPhoneDB, HPRD, ICELLNET, connectomeDB2020; PMID 10721994, 11017109, 11799126, 11257134]
2. ITGAL (Integrin alpha-L) activates [this gene product] [HINT, HPRD, SPIKE, Wang; PMID 15728350, 11353828, 17145710]
3. ITGB2 (Integrin beta-2) activates [this gene product] [HPRD, Wang; PMID 11353828, 7822326]
4. PRKCQ (Protein kinase C theta type) activates [this gene product] [HPRD, HPRD-phos, PhosphoPoint, PhosphoSite, SIGNOR, iPTMnet, phosphoELM; PMID 9268366, 11784723]
5. CLEC4M (C-type lectin domain family 4 member M) acts on [this gene product] [CellPhoneDB, HPRD, ICELLNET; PMID 11257134]
6. Signalling regulators without a cited paper, each inhibits [this gene product]: CD14 [Wang]
7. RUNX3 (Runt-related transcription factor 3) represses transcription of [this gene product] [ARACNe-GTEx, TRRUST, DoRothEA confidence A; PMID 22479382]
8. Small molecules without a cited paper, each acts on [this gene product]: 126941 [CancerDrugsDB]
9. Phosphorylation at Ser518 by PRKCQ [HPRD, KEA, PhosphoSite, SIGNOR, phosphoELM; PMID 9268366]
10. Binding partners, no direction known: EZR [HINT, HPRD, InnateDB; PMID 11784723, 9705328]; MSN [HINT, HPRD, InnateDB; PMID 10733515, 11784723, 9298994]; ZBTB16 [HPRD, SPIKE; PMID 16169070]

Intercellular roles and location: adhesion, cell adhesion, cell surface, cell surface ligand, extracellular, intracellular, ligand, plasma membrane, plasma membrane transmembrane, transmembrane, transmembrane predicted
NetPath pathways: Interleukin-5 (IL-5)

Target: ICAM3
Identifier: P32942
Protein name: Intercellular adhesion molecule 3